Inflammation and Oxidative Stress
Plant Extracts for Type 2 Diabetes: From Traditional Medicine to Modern Drug Discovery. Jinjoo Lee, et al. Antioxidants (Basel). 2021 Jan;10(1):81. PMC7827314, F2

Schematic Diagram of Inflammation and Oxidative Stress. Inflammation and oxidative stress activate the JNK pathway and the IKKβ/NF-κB pathway, which leads to the increase in insulin resistance. In the nucleus, the elevation of pro-inflammatory cytokines and chemokines also promotes insulin resistance. Various plant extracts inhibited the activation of inflammatory mediators and antioxidant enzymes, which resulted in antidiabetic effects. (IRS-1, Insulin receptor substrate 1; JNK, c-Jun amino terminal kinase; IKKβ, IκB kinase-β; NF-κB, Nuclear factor kappa B; ROS, Reactive oxygen species; ER stress, Endoplasmic reticulum stress; TNF- α, Tumor necrosis factor-α; IL-1β, Interleukin-1β; IL-6, Interleukin-6; MCP-1, Monocyte chemotactic protein 1; TLR, toll-like Receptor; CRP, C-reactive protein; COX-2, Cyclooxygenase-2; Ser, serine; Tyr, Tyrosine).
